MASP2
Organism: Homo sapiens

Complexes listed under this subunit:
1. MASP2, COLEC10 [KEGG-MEDICUS]
2. MASP2 x2 [PDB; PDB:1szb, PDB:1q3x]
3. FCN3-MASP2 lectin-protease complex: MASP2 x2, FCN3 [ComplexPortal, KEGG-MEDICUS; PMID 14755292, 17215869, 11907111, 26489954; PDB:1szb, PDB:2j64, PDB:2j5z]